Ligand: 4P-PDOT
Type: synthetic organic

Targets:
MT1 receptor [MTNR1A] (antagonist; pKi 6.2-7.2; human; PMID 12764576, 9089668, 9737724)
MT2 receptor [MTNR1B] (antagonist, selective; pKi 8.8-9.4; human; PMID 12764576, 9089668, 9737724)